SCF(Skp2)-mediated degradation of p27/p21

Organism: Homo sapiens
Source: Reactome R-HSA-187577

Part of: Cyclin E associated events during G1/S transition; Cyclin A:Cdk2-associated events at S phase entry

During G1, the activity of cyclin-dependent kinases (CDKs) is kept in check by the CDK inhibitors (CKIs) p27 and p21, thereby preventing premature entry into S phase (see Guardavaccaro and Pagano, 2006). These two CKIs are degraded in late G1 phase by the ubiquitin pathway (Pagano et al., 1995; Bloom et al., 2003) involving the ubiquitin ligase SCF(Skp2) (Tsvetkov et al., 1999; Carrano et al., 1999; Sutterluty et al., 1999, Bornstein et al., 2003) and the cell-cycle regulatory protein Cks1 (Ganoth et al., 2001; Spruck et al 2001; Bornstein et al., 2003). Recognition of p27 by SCF(Skp2) and its subsequent ubiquitination is dependent upon Cyclin E/A:Cdk2- mediated phosphorylation at Thr 187 of p27 (Montagnoli et al., 1999). There is evidence that Cyclin A/B:Cdk1 complexes can also bind and phosphorylate p27 on Th187 (Nakayama et al., 2004). Degradation of polyubiquitinated p27 by the 26S proteasome promotes the activity of CDKs in driving cells into S phase. (Montagnoli et al., 1999; Tsvetkov et al., 1999, Carrano et al 1999). The mechanism of SCF(Skp2)-mediated degradation of p21 is similar to that of p27 in terms of its requirements for the presence of Cks1 and of Cdk2/cyclin E/A (Bornstein et al.,2003; Wang et al., 2005). In addition, as observed for p27, p21 phosphorylation at a specific site (Ser130) stimulates its ubiquitination. In contrast to p27, however, ubiquitination of p21 can take place in the absence of phosphorylation, although with less efficiency (Bornstein et al.,2003). SCF(Skp2)-mediated degradation of p27/p21 continues from late G1 through M-phase. During G0 and from early G1 to G1/S, Skp2 is degraded by the anaphase promoting complex/Cyclosome and its activator Cdh1 [APC/C(Cdh1)] (Bashir et al, 2004; Wei et al, 2004). The tight regulation of APC/C(Cdh1) activity ensures the timely elimination Skp2 and, thus, plays a critical role in controlling the G1/S transition. APC/C(Cdh1) becomes active in late M-phase by the association of unphosphorylated Cdh1 with the APC/C. APC/C(Cdh1) remains active until the G1/S phase at which time it interacts with the inhibitory protein, Emi1 (Hsu et al., 2002). Inhibition of APC/C(Cdh1) activity results in an accumulation of cyclins, which leads to the phosphorylation and consequently to a further inactivation of Cdh1 at G1/S (Lukas et al., 1999). Finally, to make the inactivation of APC/C(Cdh1) permanent, Cdh1 and its E2, namely Ubc10, are eliminated in an auto-ubiquitination event (Listovsky et al., 2004; Rape and Kirschner, 2004). At G1/S, Skp2 reaccumulates as Cdh1 is inactivated, thus allowing the ubiquitination of p21 and p27 and resulting in a further increase in CDK activity.
References, PMID: 10559918, 16262255, 15014503, 15558010, 12730199, 10323868, 10548110, 7624798, 11231585, 10375532, 15130491, 15029244, 11988738, 16600864, 14532004, 15014502, 10559916, 11463388

Steps in order:

Step 1. Association of Cks1 with SCF(Skp2) complex
The accessory protein, Cks1 promotes efficient interaction between phosphorylated p27 and the SCF (Skp2) complex (Ganoth et al., 2001; Spruck et al., 2001). Cks1 binds to Skp2 in the leucine-rich repeat (LRR) domain and C-terminal tail (Hao et al., 2005). The phosphorylated Thr187 side chain of p27 associates with a phosphate binding site on Cks1, and the side chain containing Glu185 is positioned in the interface between Skp2 and Cks1 where it interacts with both (Hao et al., 2005).
Reaction: CKS1B + CUL1:SKP1:SKP2 -> CUL1:SKP1:SKP2:CKS1B
Location: nucleoplasm
Where:
  CUL1:SKP1:SKP2 = complex of Skp1, CUL1, SKP2
  CUL1:SKP1:SKP2:CKS1B = complex of CKS1B, CUL1:SKP1:SKP2
References, PMID: 11231585, 11463388
Next: step 3
Leads on, in another pathway, to: Phosphorylated p130 (RBL2) binds SCF(Skp2):Cks1 complex (in Cyclin D associated events in G1)

Step 2. Cyclin E/A:Cdk2-mediated phosphorylation of p27/p21
The interaction between the Skp2 subunit of the SCF(Skp2) complex and p27 is dependent upon Cdk2:Cyclin A/E mediated phosphorylation of p27 at Thr 187 (Carrano et al, 1999; Tsvetkov et al, 1999). There is evidence that Cyclin A/B:Cdk1 can also bind and phosphorylate p27 on Thr 187 (Nakayama et al., 2004). This phosphorylation is also essential for the subsequent ubiquitination of p27.
Reaction: Cyclin E/A:p-T160-CDK2:CDKN1A,CDKN1B + ATP -> ADP + Cyclin E/A:p-T160-Cdk2:phospho-p27/p21
Location: nucleoplasm
Catalysed by: Cyclin E/A:p-T160-CDK2:CDKN1A,CDKN1B, cyclin-dependent protein serine/threonine kinase activity (active unit: p-T160-CDK2) (EC 2.7.11.22)
Where:
  Cyclin E/A:p-T160-CDK2:CDKN1A,CDKN1B = complex of p21,p27, CCNA:p-T160-CDK2,CCNE:p-T160-CDK2
  p21,p27 = any of CDKN1A, CDKN1B
  CCNA:p-T160-CDK2,CCNE:p-T160-CDK2 = any of CCNA:p-T160-CDK2, Cyclin E:p-T160-CDK2
  CCNA:p-T160-CDK2 = complex of p-T160-CDK2, CCNA
  p-T160-CDK2: with O-phospho-L-threonine at 160
  CCNA = any of CCNA1, CCNA2
  Cyclin E:p-T160-CDK2 = complex of p-T160-CDK2, Cyclin E
  Cyclin E = any of CCNE1, CCNE2
  Cyclin E/A:p-T160-Cdk2:phospho-p27/p21 = complex of CCNA:p-T160-CDK2,CCNE:p-T160-CDK2, phospho-p27/p21
  phospho-p27/p21 = any of p-T187-CDKN1B, p-S130-CDKN1A
  p-T187-CDKN1B: with O-phospho-L-threonine at 187
  p-S130-CDKN1A: with O-phospho-L-serine at 130
References, PMID: 10375532, 15130491, 10323868, 10559916
Follows, from another pathway: Inactivation of Cyclin E:Cdk2 complexes by p27/p21 (in p53-Dependent G1 DNA Damage Response); Inactivation of Cyclin A:Cdk2 complexes by p27/p21 (in p53-Dependent G1 DNA Damage Response)
Next: step 3

Step 3. Binding of phospho-p27/p21:Cdk2:Cyclin E/A to the SCF(Skp2):Cks1 complex
The association of Cks1 with both Skp2 and phosphorylated p27 promotes a tight interaction between p27 and the SCF complex (Hao et al., 2005).
Reaction: Cyclin E/A:p-T160-Cdk2:phospho-p27/p21 + CUL1:SKP1:SKP2:CKS1B -> Cyclin E/A:Cdk2:phospho-p27/p21:SCF(Skp2):Cks1 complex
Location: nucleoplasm
Where:
  Cyclin E/A:Cdk2:phospho-p27/p21:SCF(Skp2):Cks1 complex = complex of Cyclin E/A:p-T160-Cdk2:phospho-p27/p21, CUL1:SKP1:SKP2:CKS1B
References, PMID: 15199159, 10375532, 16209941, 11231585
Next: step 4

Step 4. Ubiquitination of phospho-p27/p21
Once in tight contact with the SCF (Skp2):Cks1 complex, phosphorylated p27/p21 is ubiquitinated.
Reaction: 3 Ubiquitin + Cyclin E/A:Cdk2:phospho-p27/p21:SCF(Skp2):Cks1 complex -> Cyclin E/A:Cdk2:multiubiquitinated phospho-p27/p21:SCF(Skp2):Cks1 complex
Location: nucleoplasm
Catalysed by: Cyclin E/A:Cdk2:phospho-p27/p21:SCF(Skp2):Cks1 complex, ubiquitin-protein transferase activity (active unit: CUL1:SKP1:SKP2:CKS1B) (EC 6.3.2.19)
Where:
  Ubiquitin = any of RPS27A(1-76), UBA52(1-76), UBB(1-76), UBB(77-152), UBB(153-228), UBC(1-76), UBC(77-152), UBC(153-228), UBC(229-304), UBC(305-380), UBC(381-456), UBC(457-532), UBC(533-608), UBC(609-684)
  Cyclin E/A:Cdk2:multiubiquitinated phospho-p27/p21:SCF(Skp2):Cks1 complex = complex of 3 Ubiquitin, Cyclin E/A:Cdk2:phospho-p27/p21:SCF(Skp2):Cks1 complex
References, PMID: 11231585
Next: step 5

Step 5. Degradation of ubiquitinated p27/p21 by the 26S proteasome
Following ubiquitination by the SCF(Skp2):Cks1 complex, phospho-p27/p21 is degraded by the 26S proteasome.
Reaction: Cyclin E/A:Cdk2:multiubiquitinated phospho-p27/p21:SCF(Skp2):Cks1 complex -> 3 Ubiquitin + CCNA:p-T160-CDK2,CCNE:p-T160-CDK2 + CUL1:SKP1:SKP2:CKS1B
Location: nucleoplasm
Catalysed by: 26S proteasome, endopeptidase activity
Where:
  26S proteasome = complex of 20S CP, 19S regulatory particle
  20S CP = complex of 2 20S CP outer ring, 2 20S CP inner ring
  20S CP outer ring = complex of PSMA4, PSMA2, PSMA6, PSMA7, PSMA1, PSMA3, PSMA5
  20S CP inner ring = complex of PSMB6, PSMB2, PSMB5, PSMB3, PSMB1, PSMB7, PSMB4
  19S regulatory particle = complex of 19S RP base, 19S RP lid
  19S RP base = complex of PSMC2:PSMC1:PSMD2, PSMD1, RPT3:RPT6, RPT5:RPT4, ADRM1
  PSMC2:PSMC1:PSMD2 = complex of PSMD2, RPT1:RPT2
  RPT1:RPT2 = complex of PSMC1, PSMC2
  RPT3:RPT6 = complex of PSMC5, PSMC4
  RPT5:RPT4 = complex of PSMC6, PSMC3
  19S RP lid = complex of PSMD8, LP2
  LP2 = complex of 19S RP LP3, 19S RP Lid Module 1
  19S RP LP3 = complex of SEM1, PSMD3, PSMD6
  19S RP Lid Module 1 = complex of RPN8:RPN5:RPN9:RPN11, PSMD11
  RPN8:RPN5:RPN9:RPN11 = complex of PSMD7, PSMD13, PSMD12, PSMD14
References, PMID: 10375532, 10559916
Leads on, in another pathway, to: CAK-mediated phosphorylation of Cyclin A:Cdk2 (in Cyclin A:Cdk2-associated events at S phase entry); CAK-mediated phosphorylation of Cyclin E:Cdk2 (in Cyclin E associated events during G1/S transition)

Step 6. Activated PTK6 binds CDKN1B
Activated PTK6 (BRK) binds to CDKN1B (p27KIP1) that is in a complex with CDK4 and cyclin D1 (CCND1). Since PTK6 increases cyclin E1 (CCNE1) levels downstream of ERBB2 while decreasing CDKN1B levels, PTK6 probably also associates with CDKN1B bound to the complex of CCNE1 and CDK2 (Xiang et al. 2008).
Reaction: p-Y342-PTK6 + CDKN1B:(CDK4:CCND1,(CDK2:CCNE1)) -> p-Y342-PTK6:CDKN1B:(CDK4:CCND1,(CDK2:CCNE1))
Location: cytosol
Where:
  p-Y342-PTK6: with O4'-phospho-L-tyrosine at 342
  CDKN1B:(CDK4:CCND1,(CDK2:CCNE1)) = complex of CCND1:CDK4,(CCNE1:CDK2), CDKN1B
  CCND1:CDK4,(CCNE1:CDK2) = any of Cyclin D1:CDK4 complex, CCNE1:CDK2
  Cyclin D1:CDK4 complex = complex of CCND1, Cdk4
  CCNE1:CDK2 = complex of CCNE1, Cdk2
  p-Y342-PTK6:CDKN1B:(CDK4:CCND1,(CDK2:CCNE1)) = complex of p-Y342-PTK6, CDKN1B:(CDK4:CCND1,(CDK2:CCNE1))
References, PMID: 18719096, 25733683
Follows, from another pathway: ERBB2 promotes PTK6 autophosphorylation (in ERBB2 Activates PTK6 Signaling)
Next: step 7

Step 7. PTK6 phosphorylates CDKN1B
PTK6 (BRK) phosphorylates CDKN1B (p27KIP1) bound to the complex of CDK4 and CCND1 (cyclin D1) on tyrosine residue Y88 and possibly other tyrosines (e.g. Y89) (Patel et al. 2015). Based on the finding that PTK6 promotes ERBB2-induced increase in cyclin E1 (CCNE1) levels and decrease in CDKN1B levels (Xiang et al. 2008), and supported by the analogy with other SRC family kinases that phosphorylate CDKN1B (Grimmler et al. 2007), PTK6 is likely to also phosphorylate CDKN1B bound to the complex of CCNE1 and CDK2. Phosphorylation of CDKN1B (p27KIP1) on tyrosine residue Y88 by SRC family kinases dislodges the 3-10 helix of CDKN1B from the active site of CDK2 or CDK4, thus converting CDKN1B from a bound inhibitor to a bound non-inhibitor (Grimmler et al. 2007, Ray et al. 2009).
Reaction: ATP + p-Y342-PTK6:CDKN1B:(CDK4:CCND1,(CDK2:CCNE1)) -> ADP + p-Y88-CDKN1B:(CDK4:CCND1,(CDK2:CCNE1)) + p-Y342-PTK6
Location: cytosol
Catalysed by: p-Y342-PTK6:CDKN1B:(CDK4:CCND1,(CDK2:CCNE1)), protein tyrosine kinase activity (active unit: p-Y342-PTK6) (EC 2.7.10.2)
Where:
  p-Y88-CDKN1B:(CDK4:CCND1,(CDK2:CCNE1)) = complex of CCND1:CDK4,(CCNE1:CDK2), p-Y88-CDKN1B
  p-Y88-CDKN1B: with O4'-phospho-L-tyrosine at 88
References, PMID: 18719096, 17254966, 25733683
Leads on, in another pathway, to: Translocation of CDK4/6:CCND complexes from the cytoplasm to the nucleus (in Cyclin D associated events in G1)

Members (50): ADRM1, CCNA1, CCNA2, CCND1, CCNE1, CCNE2, CDK2, CDK4, CDKN1A, CDKN1B, CKS1B, CUL1, PSMA1, PSMA2, PSMA3, PSMA4, PSMA5, PSMA6, PSMA7, PSMB1, PSMB2, PSMB3, PSMB4, PSMB5, PSMB6, PSMB7, PSMC1, PSMC2, PSMC3, PSMC4, PSMC5, PSMC6, PSMD1, PSMD11, PSMD12, PSMD13, PSMD14, PSMD2, PSMD3, PSMD6, PSMD7, PSMD8, PTK6, RPS27A, SEM1, SKP1, SKP2, UBA52, UBB, UBC